Cobalt
Rattus norvegicus, Comparative Toxicogenomics Database, MeSH D003035

Cobalt results in increased expression of protein:
- Epas1, Hif1a (PMID 17967803)
- Bnip3 (PMID 24824807)
- Epo (PMID 23877121)
- Hmox1 (PMID 3343248)

Cobalt results in increased expression of mRNA:
- Epo, Hif1a (PMID 17967803)
- Ero1a (PMID 12752442)
- Il6 (PMID 22198552)
- Vegfa (PMID 10751333)

Cobalt results in decreased expression of mRNA:
- Ccn2, Cybb, Tgfb1 (PMID 17967803)
- Cyp2a3 (PMID 22198552)

Cobalt results in decreased activity of protein:
- Ahr (PMID 2160969)
- Sod2 (PMID 11768320)

Cobalt results in increased mutagenesis of gene:
- Kras (PMID 34468815)

Cobalt binds to protein:
- Nr3c1 (PMID 14640689)

Interactions in context:
- Cobalt promotes the reaction [8-azidoadenosine 5'-triphosphate binds to ABCC6 protein] (PMID 12069597)
- Cobalt promotes the reaction [beryllium fluoride promotes the reaction [8-azidoadenosine 5'-triphosphate binds to ABCC6 protein]] (PMID 12069597)
- [Naproxen binds to Cobalt] which binds to ALB protein (PMID 22178666)
- [Tungsten co-treated with Nickel co-treated with Cobalt] results in decreased expression of AP2A1 mRNA (PMID 24619124)
- [Nickel co-treated with Cobalt co-treated with Tungsten] results in decreased expression of CASP1 mRNA (PMID 22198552)
- [Tungsten co-treated with Nickel co-treated with Cobalt] results in decreased activity of CASP3 protein (PMID 20934443)
- [Nickel co-treated with Cobalt co-treated with Tungsten] results in increased expression of CCL3 mRNA (PMID 22198552)
- [Nickel co-treated with Cobalt co-treated with Tungsten] results in increased expression of CCL4 mRNA (PMID 22198552)
- [Nickel co-treated with Cobalt co-treated with Tungsten] results in increased expression of CDKN1A mRNA (PMID 22198552)
- [Tungsten co-treated with Nickel co-treated with Cobalt] results in decreased expression of CHRND mRNA (PMID 24619124)
- [Nickel co-treated with Cobalt co-treated with Tungsten] results in increased expression of CSF2 mRNA (PMID 22198552)
- [Nickel co-treated with Cobalt co-treated with Tungsten] results in increased expression of CXCL1 protein (PMID 22198552)
- [Nickel co-treated with Cobalt co-treated with Tungsten] results in increased expression of CXCL2 protein (PMID 22198552)
- [Nickel co-treated with Cobalt co-treated with Tungsten] results in decreased expression of CYP2A3 mRNA (PMID 22198552)
- [Nickel co-treated with Cobalt co-treated with Tungsten] results in decreased expression of CYP2A3 protein (PMID 22198552)
- [Nickel co-treated with Cobalt co-treated with Tungsten] results in increased expression of DDIT3 mRNA (PMID 22198552)
- [Nickel co-treated with Cobalt co-treated with Tungsten] results in decreased expression of E2F1 mRNA (PMID 22198552)
- [Tungsten co-treated with Nickel co-treated with Cobalt] results in increased expression of EGR1 mRNA (PMID 24619124)
- Diethylstilbestrol inhibits the reaction [Cobalt results in increased expression of EPO mRNA] (PMID 23877121)
- Diethylstilbestrol inhibits the reaction [Cobalt results in increased expression of EPO protein] (PMID 23877121)
- [Tungsten co-treated with Nickel co-treated with Cobalt] results in decreased expression of FBXW5 mRNA (PMID 24619124)
- [Tungsten co-treated with Nickel co-treated with Cobalt] results in increased expression of FN3K mRNA (PMID 24619124)
- [Tungsten co-treated with Nickel co-treated with Cobalt] results in increased expression of FOS mRNA (PMID 24619124)
- [Tungsten co-treated with Nickel co-treated with Cobalt] results in decreased expression of GALNT2 mRNA (PMID 24619124)
- [Nickel co-treated with Cobalt co-treated with Tungsten] results in increased expression of HSPA1A mRNA (PMID 22198552)
- [Nickel co-treated with Cobalt co-treated with Tungsten] results in decreased expression of IL18 mRNA (PMID 22198552)
- [Nickel co-treated with Cobalt co-treated with Tungsten] results in increased expression of IL1B mRNA (PMID 22198552)
- [Nickel co-treated with Cobalt co-treated with Tungsten] results in increased expression of IL1B protein (PMID 22198552)
- [Nickel co-treated with Cobalt co-treated with Tungsten] results in increased expression of IL6 mRNA (PMID 22198552)
- [Cobalt co-treated with INS1 protein] results in increased phosphorylation of INSR protein (PMID 1321133)
- [Cobalt co-treated with INS1 protein] results in increased phosphorylation of IRS4 protein (PMID 1321133)
- [Nickel co-treated with Cobalt co-treated with Tungsten] results in increased expression of LTA mRNA (PMID 22198552)
- [Nickel co-treated with Cobalt co-treated with Tungsten] results in increased expression of NFKBIA mRNA (PMID 22198552)
- [Tungsten co-treated with Nickel co-treated with Cobalt] results in increased expression of NMT2 mRNA (PMID 24619124)
- [Nickel co-treated with Cobalt co-treated with Tungsten] results in increased expression of NOS2 mRNA (PMID 22198552)
- Zinc inhibits the reaction [Cobalt binds to NR3C1 protein] (PMID 14640689)
- Cobalt promotes the reaction [Adenosine Triphosphate results in increased activity of P2RX4 protein] (PMID 15629187)
- [Tungsten co-treated with Nickel co-treated with Cobalt] results in increased expression of POLR3E mRNA (PMID 24619124)
- Cobalt inhibits the reaction [SLC39A8 protein results in increased import of Iron] (PMID 22898811)
- SLC39A8 protein results in increased import of Cobalt (PMID 22898811)
- [Nickel co-treated with Cobalt co-treated with Tungsten] results in increased expression of TNF protein (PMID 22198552)
- [Capsaicin results in increased activity of TRPV1 protein] which results in increased uptake of Cobalt (PMID 23264033)
- capsazepine inhibits the reaction [[Capsaicin results in increased activity of TRPV1 protein] which results in increased uptake of Cobalt] (PMID 23264033)
- Cobalt inhibits the reaction [[Capsaicin results in increased activity of TRPV1 protein] which results in increased uptake of Calcium] (PMID 23264033)
- Ruthenium Red inhibits the reaction [[Capsaicin results in increased activity of TRPV1 protein] which results in increased uptake of Cobalt] (PMID 23264033)
- Dactinomycin inhibits the reaction [Cobalt results in increased expression of VEGFA mRNA] (PMID 10751333)

Effects on cell and tissue processes:
- Cobalt inhibits the reaction [[tert-Butylhydroperoxide co-treated with Iron] results in increased cell death], in Hepatocytes (PMID 1417959)
- Cobalt inhibits the reaction [[Capsaicin affects cellular calcium ion homeostasis] which results in increased abundance of Calcium], in Ganglia, Spinal, Cells, Cultured (PMID 23264033)
- Cobalt inhibits the reaction [[[Capsaicin affects cellular calcium ion homeostasis] which results in increased abundance of Calcium] which results in increased abundance of Cobalt], in Ganglia, Spinal, Cells, Cultured (PMID 23264033)
- Cobalt results in increased detection of oxidative stress, in Lung, Bronchi (PMID 34468815)
- Cobalt results in increased detection of oxidative stress, in Lung, Alveolar Epithelial Cells (PMID 34468815)
- [Cobalt results in increased detection of oxidative stress] which results in increased abundance of 8-Hydroxy-2'-Deoxyguanosine, in Lung, Bronchi (PMID 34468815)
- [Cobalt results in increased detection of oxidative stress] which results in increased abundance of 8-Hydroxy-2'-Deoxyguanosine, in Lung, Alveolar Epithelial Cells (PMID 34468815)
- Cobalt inhibits the reaction [SLC39A8 protein results in increased iron ion import across plasma membrane], in Oocytes (PMID 22898811)
- 1-naphthylacetylspermine inhibits the reaction [[alpha-Amino-3-hydroxy-5-methyl-4-isoxazolepropionic Acid results in increased positive regulation of AMPA receptor activity] which results in increased uptake of Cobalt], in Purkinje Cells (PMID 21276434)
- 1-naphthylacetylspermine inhibits the reaction [TNF protein promotes the reaction [[alpha-Amino-3-hydroxy-5-methyl-4-isoxazolepropionic Acid results in increased positive regulation of AMPA receptor activity] which results in increased uptake of Cobalt]], in Purkinje Cells (PMID 21276434)
- 6-methyl-2-(phenylethynyl)pyridine inhibits the reaction [[alpha-Amino-3-hydroxy-5-methyl-4-isoxazolepropionic Acid results in increased positive regulation of AMPA receptor activity] which results in increased uptake of Cobalt], in Spinal Cord, Motor Neurons, Cells, Cultured (PMID 21232601)
- [alpha-Amino-3-hydroxy-5-methyl-4-isoxazolepropionic Acid results in increased positive regulation of AMPA receptor activity] which results in increased uptake of Cobalt, in Purkinje Cells (PMID 21276434)
- [alpha-Amino-3-hydroxy-5-methyl-4-isoxazolepropionic Acid results in increased positive regulation of AMPA receptor activity] which results in increased uptake of Cobalt, in Spinal Cord, Motor Neurons, Cells, Cultured (PMID 21232601)
- TNF protein promotes the reaction [[alpha-Amino-3-hydroxy-5-methyl-4-isoxazolepropionic Acid results in increased positive regulation of AMPA receptor activity] which results in increased uptake of Cobalt], in Purkinje Cells (PMID 21276434)
- Cobalt inhibits the reaction [Methoxamine results in increased vasoconstriction], in Blood Vessels (PMID 6193354)
